L-Urobilin
KEGG compound C05793
Also called: L-Stercobilin; Stercobilin

Properties:
* Formula: C33H46N4O6
* Exact mass: 594.3417
* Mol weight: 594.74

Reactions:
* 2 L-Urobilinogen + Oxygen <=> 2 L-Urobilin + 2 H2O (R06255)

Pathways:
* Porphyrin metabolism (map00860)

Cross-references:
* CAS: 34217-90-8
* PubChem: 8088
* ChEBI: 29023
* J-GLOBAL: J37.198J
